Tbrg1: innate immunity interactions
Curated in InnateDB. Organism: Mus musculus.

Tbrg1 interacts with Irf8 (physical association; Tbrg1 dna). chromatin immunoprecipitation array, macrophage, ascites, PMID 21731497